A KEGG ortholog group

[Pathways]
  PI3K-Akt signaling pathway (map04151)
  Focal adhesion (map04510)
  ECM-receptor interaction (map04512)
  Integrin signaling (map04518)
  Spinocerebellar ataxia (map05017)
  Human papillomavirus infection (map05165)

[Diseases]
  Lissencephaly (H00268)
  Familial epilepsy temporal lobe (ETL) (H00809)

Name of this ortholog: reelin
KEGG ortholog K06249
Symbol: RELN
EC: 3.4.21.-

[Genes in model organisms]
  Homo sapiens (human): RELN
  Mus musculus (house mouse): Reln
  Rattus norvegicus (rat): Reln
  Danio rerio (zebrafish): reln

[References]
  D'Arcangelo G et al. A protein related to extracellular matrix proteins deleted in the mouse mutant reeler. Nature 374:719-23 (1995) PMID:7715726
  Yip JW et al. Reelin controls position of autonomic neurons in the spinal cord. Proc Natl Acad Sci U S A 97:8612-6 (2000) doi:10.1073/pnas.150040497
